Organism: Homo sapiens
Source: CORUM
Cell line: MCF-7 cells
Purification: coimmunoprecipitation
Reference: PMID 15308690

Subunits (2):
- ANP32A (acidic nuclear phosphoprotein 32 family member A): Acidic leucine-rich nuclear phosphoprotein 32 family member A
- THRB (thyroid hormone receptor beta): Thyroid hormone receptor beta

Complex: ANP32A-THRB complex
Complex formation appears in the presence and absence of liothyronine (T3).
Synonyms: pp32-THRB complex
Functions: nucleus; regulation of DNA-templated transcription; cellular response to thyroid hormone stimulus
Drugs: Using chloramphenicol acetyl transferase experiments in MCF-7 cells, it was shown that liothyronine (T3) increases the activity of the ANP32A-THRB complex (PMID: 15308690). However, ANP32A effectively inhibits T3-mediated transactivation.
